Pathway figure: NFKB—An Important Player in Xenoestrogen Signaling in Immune Cells
Paper: NF-κB—An Important Player in Xenoestrogen Signaling in Immune Cells. Karolina Nowak, et al. Cells. 2021 Jul;10(7):1799. PMC8304139, F2
Candidate Homo sapiens genes, from OCR of the figure and alias matching: HSP90B2P, ESR1, ERAL1, ESR2, ERG, RELA, SYT1, GORASP1, WNK1, CD40, ARHGEF7, ASCC1, H3P40

Caption: Schematic overview of the ligand-dependent activation of ERs and its interaction with NF-κB pathway in immune cells. HSPs dissociate ERs and allow E2 to bind with them. Free ERs undergo conformational transformations that allow their dimerization. In the nucleus, ERs may bind EREs to interact with other transcription factors. Additionally, ERs suppress NF-κB pathway: ERs may directly bind NF-κB subunits or block NF-κB-binding sites on genes promoter. Abbreviations: E2—estradiol; ERα/β—estrogen receptor α/β; EREs—estrogen response elements; HSP—heap shock protein; NF-κB—nuclear factor κB [,,].
